PIN1and PTOV1 pathway interactions
Knockdown of PTOV1 and PIN1 exhibit common phenotypic anti-cancer effects in MDA-MB-231 cells. Shibendra Kumar Lal Karna, et al. PLoS One. 2019;14(5):e0211658. PMC6513092, F7

Overexpression of PIN1 induces the expression of PTOV1, which suggest that PIN1 might be the upstream protein which regulates the expression of PTOV1. Both the gene cooperatively share MAPK pathway including the expression of ERK, C-Jun and the master regulator C-Myc as well as induces the expression of apoptosis and autophagy related genes. PTOV1 interacts with RACK1 which is involved for protein synthesis in cancer similarly knockdown of PIN1 also inhibits RACK1 and thus PIN1 might contribute to oncogenic signalling via PTOV1-RACK1 interaction.

Automatic matches of the figure's words to Homo sapiens gene names (unchecked): PTOV1, RACK1, PIN1, CCNB1, BAX, CTNNB1, MAPK8
